Left side:
- UDP-alpha-D-glucose [UDP-α-D-glucose(2−)]: CHEBI:58885; formula C15H22N2O17P2, charge -2; SMILES O=c1ccn([C@@H]2O[C@H](COP(=O)([O-])OP(=O)([O-])O[C@H]3O[C@H](CO)[C@@H](O)[C@H](O)[C@H]3O)[C@@H](O)[C@H]2O)c(=O)[nH]1
- H2O [water]: CHEBI:15377; formula H2O, charge 0; SMILES O
Right side:
- alpha-D-glucose 1-phosphate [α-D-glucose 1-phosphate(2−)]: CHEBI:58601; formula C6H11O9P, charge -2; SMILES O=P([O-])([O-])O[C@H]1O[C@H](CO)[C@@H](O)[C@H](O)[C@H]1O
- UMP [uridine 5'-monophosphate(2−)]: CHEBI:57865; formula C9H11N2O9P, charge -2; SMILES O=c1ccn([C@@H]2O[C@H](COP(=O)([O-])[O-])[C@@H](O)[C@H]2O)c(=O)[nH]1
- 2 x H(+) [hydron]: CHEBI:15378; formula H, charge 1; SMILES [H+]
Reaction SMILES (left to right): O=C1C=CN([C@@H]2O[C@H](COP(=O)([O-])OP(=O)([O-])O[C@H]3O[C@H](CO)[C@@H](O)[C@H](O)[C@H]3O)[C@@H](O)[C@H]2O)C(=O)N1.[H]O[H]>>O=P([O-])([O-])O[C@H]1O[C@H](CO)[C@@H](O)[C@H](O)[C@H]1O.O=C1C=CN([C@@H]2O[C@H](COP(=O)([O-])[O-])[C@@H](O)[C@H]2O)C(=O)N1.[H+].[H+]
Status: approved, chemically balanced.

Enzymes curated in Swiss-Prot (9 proteins, 6 organisms):
- Arabidopsis thaliana (Mouse-ear cress): NUDT14, Nudix hydrolase 14, chloroplastic (Q9SZ63; physiological direction left-to-right; experimental; PMID:16774931)
- Homo sapiens (Human): NUDT14, Uridine diphosphate glucose pyrophosphatase NUDT14 (O95848; physiological direction left-to-right; experimental; PMID:12429023); NUDT22, Uridine diphosphate glucose pyrophosphatase NUDT22 (Q9BRQ3; physiological direction left-to-right; experimental; PMID:29413322)
- Mus musculus (Mouse): Nudt14, Uridine diphosphate glucose pyrophosphatase NUDT14 (Q9D142; physiological direction left-to-right; experimental; PMID:19896456); Nudt22, Uridine diphosphate glucose pyrophosphatase NUDT22 (Q9DD16; physiological direction left-to-right; by similarity)
- Sus scrofa (Pig): NUDT14, Uridine diphosphate glucose pyrophosphatase NUDT14 (Q865Y9; physiological direction left-to-right; experimental; PMID:12429023)
- Bos taurus (Bovine): NUDT14, Uridine diphosphate glucose pyrophosphatase NUDT14 (Q05B60; physiological direction left-to-right; by similarity); NUDT22, Uridine diphosphate glucose pyrophosphatase NUDT22 (Q2TBI8; physiological direction left-to-right; by similarity)
- Rattus norvegicus (Rat): Nudt22, Uridine diphosphate glucose pyrophosphatase NUDT22 (Q6P9U1; physiological direction left-to-right; by similarity)

Literature: PMID:29413322, PMID:5337593, PMID:12429023

These participants make up RHEA:29555: UDP-alpha-D-glucose + H2O = alpha-D-glucose 1-phosphate + UMP + 2 H(+)
Cross-references: Reactome R-HSA-6810464.3
